MNXR151814: L-ascorbate:ferricytochrome-b5 oxidoreductase

Reaction: monodehydro-L-ascorbate radical + Ferrocytochrome b5 = Ferricytochrome b5 + L-ascorbate
Not balanced or not checked.
Compounds:
- monodehydro-L-ascorbate radical (MNXM1106976; chebi:59513), C6H6O6, charge -1, SMILES [O]C1=C([O-])C(=O)O[C@@H]1[C@@H](O)CO
- Ferrocytochrome b5 (MNXM726616; keggC:C00999)
- Ferricytochrome b5 (MNXM726598; keggC:C00996)
- L-ascorbate (MNXM727871; chebi:38290), C6H7O6, charge -1, SMILES O=C1O[C@H]([C@@H](O)CO)C([O-])=C1O

The same reaction in each source database:
- KEGG R03147 (L-ascorbate:ferricytochrome-b5 oxidoreductase): Ferricytochrome b5 + Ascorbate <=> Monodehydroascorbate + Ferrocytochrome b5 + H+
